MNXR170506: sugiol synthase

Reaction: 2 reduced [NADPH--hemoprotein reductase] (MNXM1090405) + 2 O2 (MNXM735438) + 11-hydroxyferruginol (MNXM745645) = 2 oxidized [NADPH--hemoprotein reductase] (MNXM1090406) + 11-hydroxysugiol (MNXM745658) + 3 H2O (WATER)
Not balanced or not checked.
Compounds:
- reduced [NADPH--hemoprotein reductase] (MNXM1090405; rheaG:11964)
- O2 (MNXM735438; chebi:15379), O2, charge 0, SMILES O=O
- 11-hydroxyferruginol (MNXM745645; chebi:138942), C20H30O2, charge 0, SMILES CC(C)C1=C(O)C(O)=C2C(=C1)CC[C@H]1C(C)(C)CCC[C@]21C
- oxidized [NADPH--hemoprotein reductase] (MNXM1090406; rheaG:11965)
- 11-hydroxysugiol (MNXM745658; chebi:138962), C20H28O3, charge 0, SMILES CC(C)C1=CC2=C(C(O)=C1O)[C@@]1(C)CCCC(C)(C)[C@@H]1CC2=O
- H2O (WATER; mnx:WATER), H2O, charge 0, SMILES [H]O[H]
EC numbers: 1.14.14.65 (sugiol synthase)

The same reaction in each source database:
- Rhea 55460: 11-hydroxyferruginol + 2 reduced [NADPH--hemoprotein reductase] + 2 O2 = 11-hydroxysugiol + 2 oxidized [NADPH--hemoprotein reductase] + 3 H2O + 2 H(+)
